cholesteryl oleyl ether
Mus musculus, Comparative Toxicogenomics Database, MeSH C023511

Interactions in context:
- Fenofibrate inhibits the reaction [SCARB1 protein results in increased uptake of cholesteryl oleyl ether] (PMID 17533223)
- SCARB1 protein results in increased uptake of cholesteryl oleyl ether (PMID 17533223)
- SDZ HDL 376 analog inhibits the reaction [SCARB1 protein results in increased uptake of cholesteryl oleyl ether] (PMID 17533223)
- SDZ HDL 376 inhibits the reaction [SCARB1 protein results in increased uptake of cholesteryl oleyl ether] (PMID 17533223)
